Organism: Xanthomonas campestris pv. campestris (strain B100)

Sub-pathway: NH(3) and pyruvate from D-alanine
Step 1 of 1: D-amino acid dehydrogenase, gene dadA (xcc-b100_3834), UniProt B0RWG2, EC 1.4.99.-
  a D-alpha-amino acid + A + H2O = a 2-oxocarboxylate + AH2 + NH4(+) [RHEA:18125]
  Cofactors: FAD
  Function: Oxidative deamination of D-amino acids.

Pathway: D-alanine degradation (amino-acid degradation) in Xanthomonas campestris pv. campestris (strain B100).
